spoVID-ysxE
Bacillus subtilis 168, DBTBS 4.1

Genes
Genes Synonyms Direction Genome position Function COG ID
spoVID
- 2871022..2872749

 
ysxE
- 2869964..2870989 COG3173R

Operon evidence: transcriptional fusion of ysxE with lacZ; Northern blotting of the downstream valS gene
Reference: Beall B, et al. (1993), Wipat A, et al. (1996), Luo D, et al. (1997)

Promoters

Binding factor Regulation Location Absolute position Binding seq.(cis-element) Experimental evidence
SigE Promoter -39:+5 2872786..2872829 CCACTCATATTTTCTCCAGTTCATACATACACCTTTAGTGACAT Beall B, et al. (1993): PE RG DB OV

Terminator

Terminator sequence Absolute position Position from stop codon Free energy [kcal/mol] Downstream of
CGAAAGAGCTTTTCGTCCTTTTACAGGGATGAAGAGCTCTTTTTTCGTTCTCAG
     >>>>>>>>>>>>>>      <<<<<<<<<<<<<<
2869350..2869383
581..614
-23.5
ysxE
